Curated chemical-gene interactions, Comparative Toxicogenomics Database
Organism: Mus musculus

The compound results in decreased expression of mRNA:
- Aldoa, Atp5f1c, Atp6ap1, Atp6v0c, Atp6v1b2, Atp6v1e1, Hk1, Ldhb, Mbtps1, Mgll, Pgk1, Psap, Suclg1, Tpi1 (PMID 16465460)

The compound results in increased expression of mRNA:
- Lypla1, Plcb1 (PMID 16465460)

Effects on cell and tissue processes:
- the compound results in increased negative regulation of neuron projection development, in Corpus Striatum, Neurons, Cells, Cultured (PMID 27756839)
- necrostatin-1 analog inhibits the reaction [the compound results in increased positive regulation of necroptotic process], in Corpus Striatum, Neurons, Cells, Cultured (PMID 27756839)
- the compound results in increased positive regulation of necroptotic process, in Corpus Striatum, Neurons, Cells, Cultured (PMID 27756839)
- the compound results in increased positive regulation of protein import into nucleus, in Corpus Striatum, Neurons, Cells, Cultured (PMID 27756839)
- [the compound results in increased positive regulation of protein import into nucleus] which affects the localization of SREBF2 protein, in Corpus Striatum, Neurons, Cells, Cultured (PMID 27756839)

Compound: Phenylpropanolamine (MeSH D010665)
